Curated chemical-gene interactions, Comparative Toxicogenomics Database
Organism: Oryctolagus cuniculus

Interactions in context:
- SLC15A1 protein results in increased uptake of the compound (PMID 17495124)

Compound: glycylglutamine (MeSH C039788)
